MAPK signaling pathway, where each MAPK phosphorylates several transcriptional factors, regulating protein expression
Mitogen-activated protein kinase signaling pathway in oral cancer. Qian Peng, et al. Oncol Lett. 2018 Feb;15(2):1379-1388. PMC5776165, Figure 1

Schematic illustration of MAPK signaling pathway, where each MAPK phosphorylates several transcriptional factors, regulating protein expression.

Text mining of the figure suggests these Homo sapiens genes: AK1, MYC, ATF2, MEF2C, MEF2D, MEF2A, ELK1
